SynGO synapse annotation of atg-9
GO-CAM causal activity model. Organism: Caenorhabditis elegans.
Rationale: C-terminally GFP-tagged ATG-9 colocalizes with the synaptic vesicle associated protein RAB-3 in axons.. Experimental description: All worms were cultivated at 20°C on NGM plates seeded with OP50 E. coli. As a wild type reference strain, we utilized N2 Bristol worms.
Gene products: atg-9

Annotated activities:
1. activity of atg-9 [confocal microscopy, knockout: PMID 27396362]
   occurs in: presynapse [PMID 27396362]